Curated chemical-gene interactions, Comparative Toxicogenomics Database
Organism: Homo sapiens

The compound results in decreased expression of mRNA:
- CXCL8, IL1B (PMID 12133438)
- ICAM1, VCAM1 (PMID 15553846)
- ACE2 (PMID 32808185)
- CYP27B1 (PMID 15243130)
- MICA (PMID 15494508)
- TNFSF11 (PMID 15593184)
- TYMP (PMID 15269287)

The compound results in decreased expression of protein:
- ICAM1, VCAM1 (PMID 15553846)
- IKBKB (PMID 15564333)
- MICA (PMID 15494508)
- NFKB1 (PMID 15269287)
- NFKBIA (PMID 11786414)
- TNFSF11 (PMID 15593184)

The compound results in increased expression of protein:
- ICAM1, SELE, VCAM1 (PMID 11264155)
- INSR (PMID 15564333)
- NR3C1 (PMID 17267514)

The compound results in decreased activity of protein:
- RELA (PMID 15564333)
- SLC46A1 (PMID 17475902)
- SLC7A11 (PMID 20007406)
- TBXAS1 (PMID 2572437)

The compound results in increased activity of protein:
- ABCG2 (PMID 27475308)
- CASP3 (PMID 12381674)
- HIF1A (PMID 19502547)

The compound affects the localization of protein:
- AIFM1, BAX (PMID 12381674)

The compound affects the secretion of protein:
- CXCL1, CXCL8 (PMID 12231210)

The compound results in increased expression of mRNA:
- NR3C1 (PMID 17267514)
- TMPRSS2 (PMID 32808185)

The compound results in decreased methylation of promoter:
- ABCG2 (PMID 20019844)

The compound results in increased cleavage of protein:
- CASP9 (PMID 19859796)

The compound affects the expression of mRNA:
- MR1 (PMID 25811541)

The compound results in decreased phosphorylation of protein:
- NFKBIA (PMID 17051331)

The compound results in increased degradation of protein:
- NFKBIA (PMID 15494508)

The compound results in increased localization of protein:
- RELA (PMID 15269287)

The compound results in increased susceptibility to protein:
- TNF (PMID 17143539)

The compound results in increased secretion of protein:
- TNFRSF11B (PMID 15593184)

The compound results in decreased expression of mRNA alternative form:
- TPM3 (PMID 19369484)

The compound results in decreased expression of protein alternative form:
- TPM3 (PMID 19369484)

Interactions in context:
- ABCG2 gene polymorphism affects the transport of the compound (PMID 18167504, 18408567)
- ABCG2 protein results in increased transport of the compound (PMID 18167504, 18408567)
- Dactinomycin inhibits the reaction [the compound results in increased expression of ABCG2 mRNA] (PMID 20019844)
- the compound inhibits the reaction [[Adenosine Triphosphate co-treated with ABCG2 protein] results in increased uptake of estrone sulfate] (PMID 32003934)
- the compound promotes the reaction [Cholesterol results in increased activity of ABCG2 protein] (PMID 27475308)
- [the compound results in decreased methylation of ABCG2 promoter] which results in increased expression of ABCG2 mRNA (PMID 20019844, 20019844)
- yu ping feng san inhibits the reaction [the compound results in increased activity of ABCG2 protein] (PMID 34135758)
- BCL2 protein inhibits the reaction [the compound affects the localization of AIFM1 protein] (PMID 12381674)
- the compound inhibits the reaction [Glycochenodeoxycholic Acid results in increased activity of CASP3 protein] (PMID 16322111)
- the compound results in increased cleavage of and results in increased activity of CASP3 protein (PMID 19859796)
- the compound inhibits the reaction [Glycochenodeoxycholic Acid results in increased activity of CASP9 protein] (PMID 16322111)
- [Hydroxychloroquine co-treated with Methotrexate co-treated with the compound] results in decreased expression of CD14 mRNA (PMID 28863153)
- [Hydroxychloroquine co-treated with Methotrexate co-treated with the compound] results in decreased expression of CD19 mRNA (PMID 28863153)
- [Hydroxychloroquine co-treated with Methotrexate co-treated with the compound] results in decreased expression of CD27 mRNA (PMID 28863153)
- [Hydroxychloroquine co-treated with Methotrexate co-treated with the compound] results in decreased expression of CD38 mRNA (PMID 28863153)
- [Hydroxychloroquine co-treated with Methotrexate co-treated with the compound] results in decreased expression of CD3D mRNA (PMID 28863153)
- [Hydroxychloroquine co-treated with Methotrexate co-treated with the compound] results in decreased expression of CD74 mRNA (PMID 28863153)
- the compound inhibits the reaction [[Tetradecanoylphorbol Acetate co-treated with Lipopolysaccharides] results in increased expression of CSF2 protein] (PMID 17051331)
- [Hydroxychloroquine co-treated with Methotrexate co-treated with the compound] results in decreased expression of CTLA4 mRNA (PMID 28863153)
- [Hydroxychloroquine co-treated with Methotrexate co-treated with the compound] results in decreased expression of CXCL1 mRNA (PMID 28863153)
- IL1B protein affects the reaction [the compound affects the secretion of CXCL1 protein] (PMID 12231210)
- IL1B protein affects the reaction [the compound affects the secretion of CXCL8 protein] (PMID 12231210)
- [the compound co-treated with lipopolysaccharide, E. coli O26-B6] results in decreased expression of CXCL8 mRNA (PMID 29594315)
- the compound inhibits the reaction [IFNG protein results in increased expression of CXCL8 protein] (PMID 15269287)
- the compound inhibits the reaction [Lipopolysaccharides results in increased secretion of CXCL8 protein] (PMID 12135912)
- the compound inhibits the reaction [PLA2G1B protein results in increased expression of CXCL8 protein] (PMID 15528384)
- the compound inhibits the reaction [TNF protein results in increased expression of CXCL8 protein] (PMID 15269287)
- the compound results in decreased expression of and results in decreased activity of CXCL8 protein (PMID 15269287)
- [the compound co-treated with pyrazolanthrone] inhibits the reaction [IL1B protein results in decreased expression of DIO1 mRNA] (PMID 16614379)
- the compound inhibits the reaction [Lipopolysaccharides results in increased activity of DIO2 protein] (PMID 16728495)
- the compound inhibits the reaction [RELA protein promotes the reaction [Lipopolysaccharides results in increased expression of DIO2 mRNA]] (PMID 16728495)
- geldanamycin promotes the reaction [the compound results in decreased expression of EGFR protein] (PMID 20007406)
- [the compound co-treated with celastrol] affects the expression of EGFR protein (PMID 20007406)
- [the compound co-treated with celastrol] results in decreased expression of EGFR protein (PMID 20007406)
- the compound inhibits the reaction [Heme results in increased expression of F3 mRNA] (PMID 18983524)
- the compound inhibits the reaction [rasagiline results in increased expression of GDNF protein] (PMID 14687604)
- the compound inhibits the reaction [HGF protein results in increased expression of MMP9 mRNA] (PMID 12745093)
- the compound inhibits the reaction [TNF protein results in increased expression of HIF1A protein] (PMID 12808024)
- the compound inhibits the reaction [Lipopolysaccharides results in increased expression of IDO1 mRNA] (PMID 20884048)
- [the compound co-treated with Ionomycin co-treated with Tetradecanoylphorbol Acetate] results in decreased expression of IFNG mRNA (PMID 29594315)
- the compound inhibits the reaction [IFNG protein results in increased activity of TYMP protein] (PMID 15269287)
- the compound inhibits the reaction [[Tetradecanoylphorbol Acetate co-treated with Lipopolysaccharides] results in increased expression of IFNG protein] (PMID 17051331)
- the compound inhibits the reaction [[Tetradecanoylphorbol Acetate co-treated with Lipopolysaccharides] results in increased expression of IL10 protein] (PMID 17051331)
- [Hydroxychloroquine co-treated with Methotrexate co-treated with the compound] results in decreased expression of IL10RA mRNA (PMID 28863153)
- the compound inhibits the reaction [IL1B protein results in decreased expression of THRB mRNA] (PMID 16614379)
- the compound inhibits the reaction [Lipopolysaccharides results in increased expression of IL1B mRNA] (PMID 20884048)
- [the compound co-treated with Ionomycin co-treated with Tetradecanoylphorbol Acetate] results in decreased expression of IL2 mRNA (PMID 29594315)
- the compound inhibits the reaction [[Tetradecanoylphorbol Acetate co-treated with Lipopolysaccharides] results in increased expression of IL2 protein] (PMID 17051331)
- the compound inhibits the reaction [Tetradecanoylphorbol Acetate results in increased expression of IL2RA protein] (PMID 7815356)
- the compound inhibits the reaction [Lipopolysaccharides results in increased expression of IL6 mRNA] (PMID 20884048)
- the compound inhibits the reaction [Lipopolysaccharides results in increased secretion of IL6 protein] (PMID 12135912)
- the compound inhibits the reaction [[Tetradecanoylphorbol Acetate co-treated with Lipopolysaccharides] results in increased expression of IL6 protein] (PMID 17051331)
- [Hydroxychloroquine co-treated with Methotrexate co-treated with the compound] results in decreased expression of IRF4 mRNA (PMID 28863153)
- the compound inhibits the reaction [TNF protein results in increased expression of ITGAM protein] (PMID 8094364)
- the compound inhibits the reaction [TNF protein results in increased expression of ITGB2 protein] (PMID 8094364)
- [Hydroxychloroquine co-treated with Methotrexate co-treated with the compound] results in decreased expression of ITK mRNA (PMID 28863153)
- [Hydroxychloroquine co-treated with Methotrexate co-treated with the compound] results in decreased expression of JCHAIN mRNA (PMID 28863153)
- [Hydroxychloroquine co-treated with Methotrexate co-treated with the compound] results in decreased expression of LCK mRNA (PMID 28863153)
- [Hydroxychloroquine co-treated with Methotrexate co-treated with the compound] results in decreased expression of MMP1 mRNA (PMID 28863153)
- the compound inhibits the reaction [Tetradecanoylphorbol Acetate results in increased secretion of MMP9 protein] (PMID 12745093)
- the compound inhibits the reaction [TNF protein results in increased expression of MMP9 mRNA] (PMID 12745093)
- [Hydroxychloroquine co-treated with Methotrexate co-treated with the compound] results in decreased expression of MS4A1 mRNA (PMID 28863153)
- MTHFR gene polymorphism results in increased susceptibility to the compound (PMID 19578646)
- MTHFR protein results in increased susceptibility to the compound (PMID 19578646)
- NAT2 gene polymorphism affects the metabolism of the compound (PMID 19560446)
- NAT2 protein affects the metabolism of the compound (PMID 15032315)
- NAT2 protein affects the susceptibility to the compound (PMID 15032315, 17377643, 17502830)
- NAT2 protein polymorphism affects the metabolism of the compound (PMID 15032315)
- NAT2 protein results in increased acetylation of the compound (PMID 12465141)
- NAT2 protein results in increased metabolism of the compound (PMID 19560446)
- Acetylcysteine inhibits the reaction [[the compound results in increased abundance of Reactive Oxygen Species] which results in increased expression of and results in increased localization of NFE2L2 protein] (PMID 19234301)
- [the compound results in increased abundance of Reactive Oxygen Species] which results in increased expression of and results in increased localization of NFE2L2 protein (PMID 19234301)
- the compound inhibits the reaction [Lipopolysaccharides results in increased activity of NFKB1 protein] (PMID 12135912)
- the compound inhibits the reaction [TNF protein results in increased activity of NFKB1 protein] (PMID 9486988)
- the compound inhibits the reaction [TNF protein results in increased expression of NFKBIA mRNA] (PMID 9486988)
- the compound inhibits the reaction [TNF protein results in increased phosphorylation of and results in increased degradation of NFKBIA protein] (PMID 9486988)
- the compound inhibits the reaction [Tetradecanoylphorbol Acetate results in increased expression of OPRM1 mRNA] (PMID 11901219)
- the compound inhibits the reaction [TNF protein results in increased expression of OPRM1 mRNA] (PMID 11901219)
- [Hydroxychloroquine co-treated with Methotrexate co-treated with the compound] results in decreased expression of PRDM1 mRNA (PMID 28863153)
- [Hydroxychloroquine co-treated with Methotrexate co-treated with the compound] results in decreased expression of RASGRP1 mRNA (PMID 28863153)
- the compound inhibits the reaction [Lipopolysaccharides results in increased activity of RELA protein] (PMID 12135912)
- the compound inhibits the reaction [rasagiline results in increased localization of and results in increased activity of RELA protein] (PMID 14687604)
- the compound inhibits the reaction [TNF protein results in increased activity of RELA protein] (PMID 9486988)
- the compound inhibits the reaction [TNF protein results in increased localization of and results in increased activity of RELA protein] (PMID 9486988)
- the compound results in decreased expression of and results in decreased activity of RELA protein (PMID 15955209)
- the compound results in decreased phosphorylation of and results in decreased activity of RELA protein (PMID 18089796)
- the compound inhibits the reaction [TNF protein results in increased expression of RIPK2 mRNA] (PMID 19693652)
- [Hydroxychloroquine co-treated with Methotrexate co-treated with the compound] results in decreased expression of SDC1 mRNA (PMID 28863153)
- [Hydroxychloroquine co-treated with Methotrexate co-treated with the compound] results in decreased expression of SLAMF7 mRNA (PMID 28863153)
- the compound inhibits the reaction [SLC46A1 protein results in increased transport of Methotrexate] (PMID 17475902)
- [the compound results in decreased activity of TBXAS1 protein] which results in decreased chemical synthesis of 12-hydroxy-5,8,10-heptadecatrienoic acid (PMID 2572437)
- [the compound results in decreased activity of TBXAS1 protein] which results in decreased chemical synthesis of Thromboxane B2 (PMID 2572437)
- the compound inhibits the reaction [Lipopolysaccharides results in increased expression of TDO2 mRNA] (PMID 20884048)
- [Hydroxychloroquine co-treated with Methotrexate co-treated with the compound] results in decreased expression of TNF mRNA (PMID 28863153)
- the compound inhibits the reaction [Lipopolysaccharides results in increased expression of TNF mRNA] (PMID 20884048)
- the compound inhibits the reaction [Lipopolysaccharides results in increased secretion of TNF protein] (PMID 12135912)
- the compound inhibits the reaction [[Tetradecanoylphorbol Acetate co-treated with Lipopolysaccharides] results in increased expression of TNF protein] (PMID 17051331)
- the compound inhibits the reaction [TNF protein results in increased activity of TYMP protein] (PMID 15269287)
- the compound inhibits the reaction [TNF protein results in increased expression of VCAM1 mRNA] (PMID 19693652)
- the compound promotes the reaction [Ganciclovir results in increased secretion of TNF protein] (PMID 17143539)
- [Hydroxychloroquine co-treated with Methotrexate co-treated with the compound] results in decreased expression of TNFRSF17 mRNA (PMID 28863153)
- the compound results in decreased expression of and results in decreased activity of TYMP protein (PMID 15269287)
- [Hydroxychloroquine co-treated with Methotrexate co-treated with the compound] results in decreased expression of XBP1 mRNA (PMID 28863153)

Effects on cell and tissue processes:
- the compound results in decreased apoptotic DNA fragmentation, in Testis (PMID 11786414)
- the compound results in increased apoptotic DNA fragmentation, in T-Lymphocytes (PMID 12381674)
- BCL2 protein inhibits the reaction [the compound results in increased apoptotic process], in T-Lymphocytes (PMID 12381674)
- the compound inhibits the reaction [Glycochenodeoxycholic Acid results in increased apoptotic process], in Hep G2 Cells (PMID 16322111)
- the compound promotes the reaction [Antigen-Antibody Complex results in increased apoptotic process], in Neutrophils (PMID 19473188)
- the compound results in decreased apoptotic process, in Testis (PMID 11786414)
- [the compound results in increased activity of CASP8 protein] which results in increased apoptotic process, in Neutrophils (PMID 19473188)
- the compound results in increased apoptotic process, in Leukocytes, Mononuclear (PMID 17051331)
- the compound results in increased apoptotic process, in Jurkat Cells (PMID 12381674)
- the compound results in increased apoptotic process, in T-Lymphocytes, Cell Line, Tumor (PMID 12381674)
- the compound results in increased apoptotic process, in T-Lymphocytes, Cells, Cultured (PMID 12381674)
- the compound results in increased apoptotic process, in Hepatic Stellate Cells (PMID 15633128)
- the compound results in increased apoptotic process, in Hepatocytes, Cell Line (PMID 19859796)
- the compound results in decreased cell population proliferation, in Hepatocytes, Cell Line (PMID 19859796)
- [sodium arsenite affects heterocycle metabolic process] which results in decreased abundance of the compound, in Hep G2 Cells (PMID 38734222)
- BCL2 protein inhibits the reaction [the compound results in decreased regulation of mitochondrial membrane potential], in T-Lymphocytes (PMID 12381674)
- the compound results in decreased regulation of mitochondrial membrane potential, in T-Lymphocytes (PMID 12381674)
- the compound inhibits the reaction [selenodiglutathione results in increased selenium compound metabolic process], in MCF-7 Cells (PMID 28070112)
- the compound inhibits the reaction [[selenodiglutathione results in increased selenium compound metabolic process] which results in increased import of Selenium], in MCF-7 Cells (PMID 28070112)

Compound: Sulfasalazine (MeSH D012460)
